Curated chemical-gene interactions, Comparative Toxicogenomics Database
Organism: Canis lupus familiaris

Effects on cell and tissue processes:
- the compound affects regulation of blood circulation, in Cardiovascular System (PMID 6195856)
- Dihydroergotamine affects the reaction [the compound affects regulation of blood circulation], in Cardiovascular System (PMID 6195856)

Compound: Dextrans (MeSH D003911)
